An overview of substrate stiffness guided cellular response and its applications in tissue regeneration
An overview of substrate stiffness guided cellular response and its applications in tissue regeneration. Bingcheng Yi, et al. Bioact Mater. 2022 Sep;15:82-102. PMC8940767, F3

Schematic illustration of cell mechanobiological responses to substrate: ① mechanosensation process. Transmembrane protein integrins perceive substrate mechanical cues by activating the assembly of focal adhesion molecules (e.g., vinculin, talin, and paxillin) and recruiting FAK; ② mechanotransduction process from the extracellular environment to the cytoplasm. The perceived mechanical signals are transmitted from FAs to the cytoplasm through multiple mechanisms, including ion channel activation, actin remodeling, as well as RhoA/ROCK molecule pathway; ③ mechanotransduction process from the cytoplasm to the nucleoplasm. This transmission process is mainly mediated by LINC molecular complexes, which are composed of nesprin isoforms that link to cytoskeletons in the cytoplasm and inner nuclear membrane-associated SUN proteins that bind to lamins in the nucleoplasm; ④ mechanoresponse process. The interactions between Lamins and LINC result in gene and protein expression changes and then induce the adaptive cellular response.
